Pathway: protoheme biosynthesis
Organism: Staphylococcus aureus (strain JH9)

Class: Porphyrin-containing compound metabolism

Member: Coproheme decarboxylase, gene chdC (SaurJH9_0610), UniProt A5IQE1, EC 1.3.98.5
  Fe-coproporphyrin III + 2 H2O2 + 2 H(+) => heme b + 2 CO2 + 4 H2O [RHEA:56516]
  Fe-coproporphyrin III + H2O2 + H(+) => harderoheme III + CO2 + 2 H2O [RHEA:57940]
  harderoheme III + H2O2 + H(+) => heme b + CO2 + 2 H2O [RHEA:57944]
  Cofactors: Fe-coproporphyrin III
  Function: Involved in coproporphyrin-dependent heme b biosynthesis. Catalyzes the decarboxylation of Fe-coproporphyrin III (coproheme) to heme b (protoheme IX), the last step of the pathway. The reaction occurs in a stepwise manner with a three-propionate intermediate.
  Evidence for the pathway: by sequence model
